Organism: Mus musculus
Source: MitoCarta3.0 (Rath et al. 2021, PMID:33174596)

Members (29):
- Cep89 (centrosomal protein 89): (intermembrane space)
- Cmc1 (C-X9-C motif containing 1): (intermembrane space)
- Cmc2 (C-X9-C motif containing 2): (intermembrane space)
- Coa3: (inner membrane)
- Coa4: (intermembrane space)
- Coa5: (intermembrane space)
- Coa6: (intermembrane space)
- Coa7: (intermembrane space)
- Coa8: (inner membrane)
- Cox10: (inner membrane)
- Cox11: (inner membrane)
- Cox14: (inner membrane)
- Cox15: (inner membrane)
- Cox16: (inner membrane)
- Cox17: (intermembrane space)
- Cox18: (inner membrane)
- Cox19: (intermembrane space)
- Cox20: (inner membrane)
- Higd1a (HIG1 domain family, member 1A): (inner membrane)
- Pet100 (PET100 homolog): (inner membrane)
- Pet117 (PET117 homolog): (inner membrane)
- Pnkd (paroxysmal nonkinesiogenic dyskinesia): (inner membrane)
- Sco1: (inner membrane)
- Sco2: (inner membrane)
- Smim20 (small integral membrane protein 20): (inner membrane)
- Surf1 (surfeit gene 1): (inner membrane)
- Taco1 (translational activator of mitochondrially encoded cytochrome c oxidase I): (matrix)
- Timm21 (translocase of inner mitochondrial membrane 21): (inner membrane)
- Tmem177 (transmembrane protein 177): (inner membrane)

Mitochondrial pathway: CIV assembly factors
Parent terms: is a Complex IV
